Transport, peroxisomal in Homo sapiens
Subsystem of Recon3D, a genome-scale metabolic model of Homo sapiens, version 3.01. It holds 182 reactions and 26 genes.

1. Acetoacetate Intracellular Transport Unknown Mechanism
   Acetoacetate [cytosol] <=> Acetoacetate [peroxisome]
   Note: unknown mechanism NJ

2. Acetaldehyde Peroxisomal Diffusion
   Acetaldehyde [peroxisome] <=> Acetaldehyde [cytosol]

3. Intracellular Transport, Peroxisomal
   Acyl-Dihydroxyacetone Phosphate [cytosol] <=> Acyl-Dihydroxyacetone Phosphate [peroxisome]
   Note: unknown mechanism, presumptive "diffusion" - based on simulation/gap filling NJ

4. ADP Transporter, Peroxisomal
   ADP [cytosol] <=> ADP [peroxisome]
   Note: most likely NOT physiological - detailed information about the peroxisomal transporters has not yet been achieved - this transport is most likely dependent on a concomitant energy consuming reaction (human ABC peroxisomal transporters: PEX family - check in future for new research articles describing biochemistry and stoichiometry) NJ

5. Fatty Acid Intracellular Transport
   Adrenoyl Coenzyme A [cytosol] <=> Adrenoyl Coenzyme A [peroxisome]
   Note: interaction between peroxisomes and ER (some enzymes on the outer membrane) NJ

6. Alkyl Glycerol Phosphate Transport
   1-Alkyldihydroxyacetone Phosphate [cytosol] <=> 1-Alkyldihydroxyacetone Phosphate [peroxisome]
   Note: for alkly glycerol phosphate reductase (transmembrane rxn) - in homo sapiens glycerolipid metabolism NJ

7. Akg Transporter, Peroxisome
   2-Oxoglutarate [cytosol] <=> 2-Oxoglutarate [peroxisome]
   Note: unknown mechanism NJ

8. Active Transport
   2-Oxoglutarate [cytosol] + Isocitric Acid [peroxisome] <=> 2-Oxoglutarate [peroxisome] + Isocitric Acid [cytosol]
   Evidence: PMID 14598172, 16919238, 17173541, 18406340, 8132483

9. Mitochondrial Carrier (Mc) Tcdb:2.A.29.7.2
   2-Oxoglutarate [cytosol] + Isocitric Acid [mitochondrion] <=> 2-Oxoglutarate [mitochondrion] + Isocitric Acid [cytosol]
   Genes: SLC25A1
   Evidence: PMID 14598172, 16919238, 17173541, 18406340, 8132483

10. HMR_6986
   Isocitric Acid [cytosol] <=> Isocitric Acid [peroxisome]

11. AMP Transporter, Peroxisome
   AMP [cytosol] <=> AMP [peroxisome]
   Note: "diffusion" NJ

12. Fatty Acid Intracellular Transport
   Arachidoyl Coenzyme A [cytosol] <=> Arachidoyl Coenzyme A [peroxisome]
   Note: interaction between peroxisomes and ER (some enzymes on the outer membrane) NJ

13. Fatty Acid Intracellular Transport
   Arachidonoyl Coenzyme A [cytosol] <=> Arachidonoyl Coenzyme A [peroxisome]
   Note: interaction between peroxisomes and ER (some enzymes on the outer membrane) NJ

14. D-Aspartate Transport, Peroxisomal
   D-Aspartate [peroxisome] <=> D-Aspartate [cytosol]

15. ATP Transporter, Peroxisomal
   ATP [cytosol] <=> ATP [peroxisome]
   Note: most likely NOT physiological - detailed information about the peroxisomal transporters has not yet been achieved - this transport is most likely dependent on a concomitant energy consuming reaction (human ABC peroxisomal transporters: PEX family - check in future for new research articles describing biochemistry and stoichiometry) NJ

16. Fatty Acid Intracellular Transport
   Cervonyl Coenzyme A [cytosol] <=> Cervonyl Coenzyme A [peroxisome]
   Note: interaction between peroxisomes and ER (some enzymes on the outer membrane) NJ

17. Fatty Acid Intracellular Transport
   Docosa-7,10,13,16,19-All-Cis-Pentaenoyl Coenzyme A [cytosol] <=> Docosa-7,10,13,16,19-All-Cis-Pentaenoyl Coenzyme A [peroxisome]
   Note: interaction between peroxisomes and ER (some enzymes on the outer membrane) NJ

18. CO2 Peroxisomal Transport
   CO2 [cytosol] <=> CO2 [peroxisome]

19. Transport of Coenzyme A, Peroxisome
   CoA [cytosol] <=> CoA [peroxisome]

20. Carnitine Transport Peroxisome to Mitochondria
   4,8-Dimethylnonanoyl Carnitine [peroxisome] <=> 4,8-Dimethylnonanoyl Carnitine [mitochondrion]
   Evidence: PMID 12814641, 15464416
   Note: mechanism not currently elucidated NJ

21. Fatty Acid Intracellular Transport
   (4Z,7Z,10Z,13Z,16Z)-Docosapentaenoyl Coenzyme A [cytosol] <=> (4Z,7Z,10Z,13Z,16Z)-Docosapentaenoyl Coenzyme A [peroxisome]
   Note: interaction between peroxisomes and ER (some enzymes on the outer membrane) NJ

22. Bile Acid Intracellular Transport
   Glycochenodeoxycholate [peroxisome] <=> Glycochenodeoxycholate [cytosol]
   Note: unknown mechanism, however bile acids need to be secreted out of the cell NJ

23. Lipid, Flip-Flop Intracellular Transport
   3Alpha,7Alpha-Dihydroxy-5Beta-Cholestanate [mitochondrion] <=> 3Alpha,7Alpha-Dihydroxy-5Beta-Cholestanate [peroxisome]
   Evidence: PMID 12840657
   Note: cholesterol precursor, transport by "diffusion" -> actually beleived to be flip-flop mechanism (PMID: 12840657). NJ

24. Transport of Ethanol, Reversible, Peroxisomal
   Ethanol [cytosol] <=> Ethanol [peroxisome]

25. Transport of FADH2, Peroxisomal
   FADH2 [cytosol] <=> FADH2 [peroxisome]
   Note: most likely NOT physiological - detailed information about the peroxisomal transporters has not yet been achieved - this transport is most likely dependent on a concomitant energy consuming reaction (human ABC peroxisomal transporters: PEX family - check in future for new research articles describing biochemistry and stoichiometry) NJ

26. Transport of FAD, Peroxisomal
   FAD [cytosol] <=> FAD [peroxisome]
   Note: most likely NOT physiological - detailed information about the peroxisomal transporters has not yet been achieved - this transport is most likely dependent on a concomitant energy consuming reaction (human ABC peroxisomal transporters: PEX family - check in future for new research articles describing biochemistry and stoichiometry) NJ

27. Formyl Coenzyme A Transport
   Formyl Coenzyme A [peroxisome] <=> Formyl Coenzyme A [cytosol]
   Note: unknown mechanism see Verhoeven 11591435 and clayton 11356171 - added for peroxisomal oxidation of fatty acids NJ

28. Lipid, Flip-Flop Intracellular Transport
   Farnesyl Diphosphate [peroxisome] <=> Farnesyl Diphosphate [cytosol]
   Evidence: PMID 12840657, 14713247, 12121718
   Note: cholesterol precursor, transport by "diffusion" -> actually beleived to be flip-flop mechanism (PMID: 12840657). See also Krisans (PMID: 14713247, PMID: 12121718) for synthesis of cholesterol pathway (why FRDP needs to be transported between ER and peroxisome) NJ

29. Lipid, Flip-Flop Intracellular Transport
   Farnesyl Diphosphate [peroxisome] <=> Farnesyl Diphosphate [endoplasmic reticulum]
   Evidence: PMID 12121718, 12840657, 14713247
   Note: cholesterol precursor, transport by "diffusion" -> actually beleived to be flip-flop mechanism (PMID: 12840657). See also Krisans (PMID: 14713247, PMID: 12121718) for synthesis of cholesterol pathway (why FRDP needs to be transported between ER and peroxisome) NJ

30. Bile Acid Intracellular Transport
   Glycocholate [peroxisome] <=> Glycocholate [cytosol]
   Note: unknown mechanism, however bile acids need to be secreted out of the cell NJ

31. Glyoxylate Transport, Peroxisomal
   Glyoxylate [cytosol] <=> Glyoxylate [peroxisome]
   Evidence: PMID 15240345

32. Transport of Glycolate  into Peroxisome
   Glycolate [cytosol] => Glycolate [peroxisome]
   Evidence: PMID 15240345

33. Transport of Glycine, Passive, Peroxisomal
   Glycine [cytosol] <=> Glycine [peroxisome]
   Evidence: PMID 15240345

34. Hydrogen Peroxide Peroxisomal Transport via Diffusion
   Hydrogen Peroxide [cytosol] <=> Hydrogen Peroxide [peroxisome]
   Evidence: PMID 2989289

35. H2O Transport, Peroxisomal
   H2O [cytosol] <=> H2O [peroxisome]

36. Transport of Trans-Hexadec-2-Enoyl Coenzyme A
   Trans-Hexadec-2-Enoyl Coenzyme A [cytosol] <=> Trans-Hexadec-2-Enoyl Coenzyme A [peroxisome]
   Note: unknown mechanism NJ

37. Fatty Acid Intracellular Transport
   Hexacosanoyl Coenzyme A [cytosol] <=> Hexacosanoyl Coenzyme A [peroxisome]
   Note: interaction between peroxisomes and ER (some enzymes on the outer membrane) NJ

38. Hydroxymethylglutaryl Coenzyme A Reversible Peroxisomal Transport
   Hydroxymethylglutaryl Coenzyme A [cytosol] <=> Hydroxymethylglutaryl Coenzyme A [peroxisome]
   Evidence: PMID 14713247

39. Hydroxypyruate Transport, Peroxisomal
   3-Hydroxypyruvate [cytosol] <=> 3-Hydroxypyruvate [peroxisome]
   Evidence: PMID 12185464

40. H Transporter, Peroxisome
   H+ [cytosol] <=> H+ [peroxisome]

41. Hypoxanthine Diffusion in Peroxisome
   Hypoxanthine [cytosol] => Hypoxanthine [peroxisome]

42. Isopentenyl Diphosphate Transport, Peroxisomal
   Isopentenyl Diphosphate [peroxisome] <=> Isopentenyl Diphosphate [cytosol]
   Evidence: PMID 11111079

43. Fatty Acid Intracellular Transport
   Tetracosanoyl Coenzyme A [cytosol] <=> Tetracosanoyl Coenzyme A [peroxisome]
   Note: interaction between peroxisomes and ER (some enzymes on the outer membrane) NJ

44. Transport of L-Lysine, Peroxisomal (Irreversible)
   L-Lysine [cytosol] => L-Lysine [peroxisome]
   Evidence: PMID 6811962

45. NADH Transporter, Peroxisome
   NADH [cytosol] => NADH [peroxisome]
   Note: diffusion - but unidirectional uptake into ER (to avoid loops w/ NAD/NADP) NJ

46. Transport of NADPH, Peroxisome
   NADPH [cytosol] => NADPH [peroxisome]
   Evidence: PMID 10521434
   Note: diffusion - unidirectional to avoid NADP/NAD loops w/ free hydrogens NJ

47. Transport of NADP, Peroxisome
   NADP+ [peroxisome] => NADP+ [cytosol]
   Evidence: PMID 10521434
   Note: diffusion - unidirectional to avoid NADP/NAD loops w/ potential for free H NJ

48. Transport of NAD, Peroxisome
   NADH [peroxisome] => NADH [cytosol]
   Note: diffusion - but unidirectional uptake into peroxisome (to avoid loops w/ NAD/NADP) NJ

49. Sodium Transport via Diffusion (Perioxisome)
   Sodium [cytosol] <=> Sodium [peroxisome]

50. Transport of Ammonium ion, Peroxisomal
   Ammonium [cytosol] <=> Ammonium [peroxisome]

51. Fatty Acid Intracellular Transport
   Cis-15-Tetracosenoyl Coenzyme A [cytosol] <=> Cis-15-Tetracosenoyl Coenzyme A [peroxisome]
   Note: interaction between peroxisomes and ER (some enzymes on the outer membrane) NJ

52. Transport of peroxide Anion via Diffusion, Peroxisomal
   Superoxide [cytosol] <=> Superoxide [peroxisome]
   Evidence: PMID 12939409

53. Transport of Oxygen, Peroxisomal
   Oxygen [cytosol] <=> Oxygen [peroxisome]

54. Fatty Acid Intracellular Transport
   Octanoyl Coenzyme A (N-C8:0 Coenzyme A) [cytosol] <=> Octanoyl Coenzyme A (N-C8:0 Coenzyme A) [peroxisome]
   Note: interaction between peroxisomes and ER (some enzymes on the outer membrane) NJ

55. Fatty Acid Intracellular Transport
   Octadecenoyl Coenzyme A (N-C18:1 Coenzyme A) [cytosol] <=> Octadecenoyl Coenzyme A (N-C18:1 Coenzyme A) [peroxisome]
   Note: interaction between peroxisomes and ER (some enzymes on the outer membrane) NJ

56. Oxalate Transport Out of Peroxisome
   Oxalate [peroxisome] => Oxalate [cytosol]
   Evidence: PMID 15240345

57. Phosphate Transporter, Peroxisome
   Orthophosphate [cytosol] <=> Orthophosphate [peroxisome]

58. Fatty Acid Intracellular Transport
   Palmitoyl Coenzyme A (N-C16:0 Coenzyme A) [cytosol] <=> Palmitoyl Coenzyme A (N-C16:0 Coenzyme A) [peroxisome]
   Note: interaction between peroxisomes and ER (some enzymes on the outer membrane) NJ

59. Diphosphate Transporter, Peroxisome
   Diphosphate [cytosol] <=> Diphosphate [peroxisome]

60. Transport of Pristanal, Peroxisomal
   Pristanal [peroxisome] <=> Pristanal [cytosol]
   Evidence: PMID 11591435
   Note: Mechanism not known, see PMID 11591435 for justification. NJ

61. Transport of Pristanic Acid, Peroxisomal
   Pristanic Acid [peroxisome] <=> Pristanic Acid [cytosol]
   Evidence: PMID 11591435
   Note: Mechanism not known, see PMID 11591435 for justification. NJ

62. Fatty Acid Intracellular Transport
   R Total [cytosol] <=> R Total [peroxisome]
   Evidence: PMID 15590999
   Note: unknown mechanism for transport - carnitine transporter for malonyl CoA found in peroxisome, however transport of other, longer chain FA not yet discovered (PMID: 15590999)

63. Transport of Sarcosine, Peroxisomal
   Sarcosine [cytosol] => Sarcosine [peroxisome]

64. Sterol Carrier Protein 2
   Phytanoyl Coenzyme A [cytosol] <=> Phytanoyl Coenzyme A [peroxisome]
   Genes: SCP2
   Evidence: PMID 1703300
   Note: intracellular transport, mechanism details not presently known NJ

65. Sterol Carrier Protein 2
   4,8 Dimethylnonanoyl Coenzyme A [cytosol] <=> 4,8 Dimethylnonanoyl Coenzyme A [peroxisome]
   Genes: SCP2
   Evidence: PMID 1703300
   Note: intracellular transport, mechanism details not presently known NJ

66. L-Serine Transport, Peroxisomal
   L-Serine [cytosol] <=> L-Serine [peroxisome]
   Evidence: PMID 10347152

67. Fatty Acid Intracellular Transport
   Stearoyl Coenzyme A (N-C18:0 Coenzyme A) [cytosol] <=> Stearoyl Coenzyme A (N-C18:0 Coenzyme A) [peroxisome]
   Note: interaction between peroxisomes and ER (some enzymes on the outer membrane) NJ

68. Succinate Transporter, Peroxisome
   Succinate [cytosol] <=> Succinate [peroxisome]
   Note: unknown mechanism NJ

69. Bile Acid Intracellular Transport
   Taurocholic acid [peroxisome] <=> Taurocholic acid [cytosol]
   Note: unknown mechanism, however bile acids need to be secreted out of the cell NJ

70. Bile Acid Intracellular Transport
   Taurochenodeoxycholate [peroxisome] <=> Taurochenodeoxycholate [cytosol]
   Note: unknown mechanism, however bile acids need to be secreted out of the cell NJ

71. Fatty Acid Intracellular Transport
   Tetracosa-6,9,12,15,18,21-All-Cis-Hexaenoyl Coenzyme A [cytosol] <=> Tetracosa-6,9,12,15,18,21-All-Cis-Hexaenoyl Coenzyme A [peroxisome]
   Note: interaction between peroxisomes and ER (some enzymes on the outer membrane) NJ

72. Fatty Acid Intracellular Transport
   (9Z,12Z,15Z,18Z,21Z)-Tetracosapentaenoyl Coenzyme A [cytosol] <=> (9Z,12Z,15Z,18Z,21Z)-Tetracosapentaenoyl Coenzyme A [peroxisome]
   Note: interaction between peroxisomes and ER (some enzymes on the outer membrane) NJ

73. Fatty Acid Intracellular Transport
   Tetracosa-6,9,12,15,18-All-Cis-Pentaenoyl Coenzyme A [cytosol] <=> Tetracosa-6,9,12,15,18-All-Cis-Pentaenoyl Coenzyme A [peroxisome]
   Note: interaction between peroxisomes and ER (some enzymes on the outer membrane) NJ

74. Fatty Acid Intracellular Transport
   (9Z,12Z,15Z,18Z)-Tetracosatetraenoyl Coenzyme A [cytosol] <=> (9Z,12Z,15Z,18Z)-Tetracosatetraenoyl Coenzyme A [peroxisome]
   Note: interaction between peroxisomes and ER (some enzymes on the outer membrane) NJ

75. Lipid, Flip-Flop Intracellular Transport
   3Alpha,7Alpha,12Alpha-Trihydroxy-5Beta-Cholestanoate [mitochondrion] <=> 3Alpha,7Alpha,12Alpha-Trihydroxy-5Beta-Cholestanoate [peroxisome]
   Evidence: PMID 12840657
   Note: cholesterol precursor, transport by "diffusion" -> actually beleived to be flip-flop mechanism (PMID: 12840657). NJ

76. HMR 1623
   3Alpha,7Alpha,12Alpha-Trihydroxy-5Beta-Cholestanoate [cytosol] <=> 3Alpha,7Alpha,12Alpha-Trihydroxy-5Beta-Cholestanoate [peroxisome]

77. 2, 3, 4, 5-Tetrahydropyridine-2-Carboxylate Transport, Peroxisomal
   1-Piperideine-6-Carboxylate [cytosol] <=> 1-Piperideine-6-Carboxylate [peroxisome]

78. Fatty Acid Intracellular Transport
   Eicosa-5,8,11,14,17-All-Cis-Pentaenoyl Coenzyme A [cytosol] <=> Eicosa-5,8,11,14,17-All-Cis-Pentaenoyl Coenzyme A [peroxisome]
   Note: interaction between peroxisomes and ER (some enzymes on the outer membrane) NJ

79. Urate Export from Peroxisome
   Urate [peroxisome] => Urate [cytosol]

80. Xanthine Diffusion in Peroxisome
   Xanthine [cytosol] => Xanthine [peroxisome]

81. Neurotransmitter:Sodium Symporter (Nss) Tcdb:2.A.22.3.3
   Taurine [cytosol] => Taurine [peroxisome]
   Genes: SLC6A6
   Evidence: PMID 11023036, 12739169, 12856180, 12883891, 1554704, 18021224, 4553030, 793184, 8725559, 8781017

82. Mct 1 Transport Reaction
   (R)-Mevalonate [cytosol] <=> (R)-Mevalonate [peroxisome]
   Genes: SLC16A1
   Evidence: PMID 17180682

83. Postulated Transport Reaction
   Lanosterol [endoplasmic reticulum] => Lanosterol [peroxisome]
   Evidence: PMID 11023036, 12739169, 12856180, 12883891, 1554704, 18021224, 4553030, 793184, 8725559, 8781017

84. Postulated Transport Reaction
   H2O [endoplasmic reticulum] + 3Alpha,7Alpha-Dihydroxy-5Beta-Cholestanoyl Coenzyme A [endoplasmic reticulum] + ATP [endoplasmic reticulum] => 3Alpha,7Alpha-Dihydroxy-5Beta-Cholestanoyl Coenzyme A [peroxisome] + ADP [endoplasmic reticulum] + H+ [endoplasmic reticulum] + Orthophosphate [endoplasmic reticulum]
   Evidence: PMID 12543708, 17034878

85. HMR 1701
   3Alpha,7Alpha-Dihydroxy-5Beta-Cholestanoyl Coenzyme A [cytosol] <=> 3Alpha,7Alpha-Dihydroxy-5Beta-Cholestanoyl Coenzyme A [peroxisome]
   Evidence: PMID 12543708

86. Postulated Transport Reaction
   H2O [endoplasmic reticulum] + (25R)-3Alpha,7Alpha,12Alpha-Trihydroxy-5Beta-Cholestan-26-Oyl Coenzyme A [endoplasmic reticulum] + ATP [endoplasmic reticulum] => (25R)-3Alpha,7Alpha,12Alpha-Trihydroxy-5Beta-Cholestan-26-Oyl Coenzyme A [peroxisome] + ADP [endoplasmic reticulum] + H+ [endoplasmic reticulum] + Orthophosphate [endoplasmic reticulum]
   Evidence: PMID 12543708, 17034878

87. 7Alpha-Hydroxycholest-4-En-3-One 12Alpha-Hydroxylase
   (25R)-3Alpha,7Alpha,12Alpha-Trihydroxy-5Beta-Cholestan-26-Oyl Coenzyme A [cytosol] <=> (25R)-3Alpha,7Alpha,12Alpha-Trihydroxy-5Beta-Cholestan-26-Oyl Coenzyme A [peroxisome]
   Genes: CYP8B1
   Evidence: PMID 12543708

88. Postulated Transport Reaction
   Chenodeoxycholoyl Coenzyme A [peroxisome] <=> Chenodeoxycholoyl Coenzyme A [cytosol]
   Evidence: PMID 10884298, 6469982

89. Postulated Transport Reaction
   Propanoyl Coenzyme A [cytosol] <=> Propanoyl Coenzyme A [peroxisome]
   Evidence: PMID 8584017

90. Free Diffusion
   Dihydroxyacetone Phosphate [cytosol] <=> Dihydroxyacetone Phosphate [peroxisome]
   Evidence: PMID 17045662

91. ATP-Binding Cassette (ABC) Tcdb:3.A.1.203.3
   H2O [cytosol] + ATP [cytosol] + Arachidonate [cytosol] => H+ [cytosol] + ADP [cytosol] + Orthophosphate [cytosol] + Arachidonate [peroxisome]
   Genes: ABCD1
   Evidence: PMID 18619829

92. ATP-Binding Cassette (ABC) Tcdb:3.A.1.203.3
   H2O [cytosol] + ATP [cytosol] + Propanoyl Coenzyme A [cytosol] => H+ [cytosol] + ADP [cytosol] + Orthophosphate [cytosol] + Propanoyl Coenzyme A [peroxisome]
   Genes: ABCD1
   Evidence: PMID 18619829

93. ATP-Binding Cassette (ABC) Tcdb:3.A.1.203.3
   H2O [cytosol] + ATP [cytosol] + Linoleic Coenzyme A [cytosol] => H+ [cytosol] + ADP [cytosol] + Orthophosphate [cytosol] + Linoleic Coenzyme A [peroxisome]
   Genes: ABCD1
   Evidence: PMID 18619829

94. ATP-Binding Cassette (ABC) Tcdb:3.A.1.203.3
   H2O [cytosol] + ATP [cytosol] + Arachidonoyl Coenzyme A [cytosol] => H+ [cytosol] + ADP [cytosol] + Orthophosphate [cytosol] + Arachidonoyl Coenzyme A [peroxisome]
   Genes: ABCD1
   Evidence: PMID 18619829

95. Major Facilitator (Mfs) Tcdb:2.A.1.13.1
   H+ [peroxisome] + (S)-Lactate [peroxisome] <=> H+ [cytosol] + (S)-Lactate [cytosol]
   Genes: SLC16A1
   Evidence: PMID 12739169, 18305372

96. ATP-Binding Cassette (ABC) Tcdb:3.A.1.203.1
   H2O [cytosol] + ATP [cytosol] + 3Alpha,7Alpha,12Alpha-Trihydroxy-5Beta-Cholestanoate [cytosol] => H+ [cytosol] + ADP [cytosol] + Orthophosphate [cytosol] + 3Alpha,7Alpha,12Alpha-Trihydroxy-5Beta-Cholestanoate [peroxisome]
   Genes: ABCD3
   Evidence: PMID 17173541

97. ATP-Binding Cassette (ABC) Tcdb:3.A.1.203.1
   H2O [cytosol] + ATP [cytosol] + 3Alpha,7Alpha-Dihydroxy-5Beta-Cholestanate [cytosol] => H+ [cytosol] + ADP [cytosol] + Orthophosphate [cytosol] + 3Alpha,7Alpha-Dihydroxy-5Beta-Cholestanate [peroxisome]
   Genes: ABCD3
   Evidence: PMID 17173541

98. Transport of Palmitoylcoa into Peroxisomes
   H2O [cytosol] + ATP [cytosol] + Palmitoyl Coenzyme A (N-C16:0 Coenzyme A) [cytosol] => H+ [cytosol] + ADP [cytosol] + Orthophosphate [cytosol] + Palmitoyl Coenzyme A (N-C16:0 Coenzyme A) [peroxisome]
   Genes: ABCD1
   Evidence: PMID 18854420, 17039367
   Note: however palmitic acid is more favourable for mitochondrial beta oxidation

99. Transport of Acetylcarnitine from Peroxisomes to Cytosol
   O-Acetylcarnitine [peroxisome] <=> O-Acetylcarnitine [cytosol]
   Genes: SLC25A20

100. Transport of Dimethylnonanoylcarnitine from Peroxisomes to Cytosol
   4,8-Dimethylnonanoyl Carnitine [peroxisome] <=> 4,8-Dimethylnonanoyl Carnitine [cytosol]
   Genes: SLC25A20
   Note: mentioned in recon1 as SCP22x.  CACT activity has been reported in peroxisomes and they mediate transfer of acylcarnitine from peroxisomes to cytosol and then furher uptake into mitochondria.CACT are concentration dependant,uniport transporters acting in ping-pong mechanism. Synonym is CACT

101. Transport of Docosapentenoylcoa into Peroxisomes.
   H2O [cytosol] + ATP [cytosol] + (4Z,7Z,10Z,13Z,16Z)-Docosapentaenoyl Coenzyme A [cytosol] => H+ [cytosol] + ADP [cytosol] + Orthophosphate [cytosol] + (4Z,7Z,10Z,13Z,16Z)-Docosapentaenoyl Coenzyme A [peroxisome]
   Genes: ABCD1 and ABCD2
   Evidence: PMID 18854420
   Note: mentioned in recon1 as   DCSPTN1COAtx

102. Transport of 13-Docosenoylcoa into Peroxisomes
   H2O [cytosol] + ATP [cytosol] + 13-Docosenoyl Coenzyme A [cytosol] => H+ [cytosol] + ADP [cytosol] + Orthophosphate [cytosol] + 13-Docosenoyl Coenzyme A [peroxisome]
   Genes: ABCD1 and ABCD2
   Evidence: PMID 18854420

103. Transport of Behenoylcoa into Peroxisomes
   H2O [cytosol] + ATP [cytosol] + Docosanoyl Coenzyme A [cytosol] => H+ [cytosol] + ADP [cytosol] + Orthophosphate [cytosol] + Docosanoyl Coenzyme A [peroxisome]
   Genes: ABCD1 and ABCD2
   Evidence: PMID 18854420

104. Transport of Lignocericyl Coenzyme A from Cytosol to Peroxisome.
   H2O [cytosol] + ATP [cytosol] + Tetracosanoyl Coenzyme A [cytosol] => H+ [cytosol] + ADP [cytosol] + Orthophosphate [cytosol] + Tetracosanoyl Coenzyme A [peroxisome]
   Genes: ABCD1 and ABCD2
   Evidence: PMID 17039367, 11248239, 18854420
   Note: 4 peroxisomal transporters have been identified. ABCD1,ABCD2,PMP69 and PMP70.all are ABC half transporters, role of only ABCD1 has been characterized in details.role of ABCD2 identified recently in PMID: 18854420

105. Transport of Nervonylcoa into Peroxisomes
   H2O [cytosol] + ATP [cytosol] + Cis-15-Tetracosenoyl Coenzyme A [cytosol] => H+ [cytosol] + ADP [cytosol] + Orthophosphate [cytosol] + Cis-15-Tetracosenoyl Coenzyme A [peroxisome]
   Genes: ABCD1 and ABCD2
   Evidence: PMID 18854420

106. Transport of Phytanoylcoa from Cytosol to Peroxisomes.
   H2O [cytosol] + ATP [cytosol] + Phytanoyl Coenzyme A [cytosol] => H+ [cytosol] + ADP [cytosol] + Orthophosphate [cytosol] + Phytanoyl Coenzyme A [peroxisome]
   Genes: ABCD3
   Evidence: PMID 11356164
   Note: already present in recon 1 but without coupled atp hydrolysis

107. Transport of Stearoyl Coenzyme A from Cytosol to Peroxisomes
   H2O [cytosol] + ATP [cytosol] + Stearoyl Coenzyme A (N-C18:0 Coenzyme A) [cytosol] => H+ [cytosol] + ADP [cytosol] + Orthophosphate [cytosol] + Stearoyl Coenzyme A (N-C18:0 Coenzyme A) [peroxisome]
   Genes: ABCD1
   Note: mentioned in recon1 as  STCOAtx

108. Transport of Stearidonylcoa into Peroxisomes.
   H2O [cytosol] + ATP [cytosol] + Stearidonoyl Coenzyme A [cytosol] => H+ [cytosol] + ADP [cytosol] + Orthophosphate [cytosol] + Stearidonoyl Coenzyme A [peroxisome]
   Genes: ABCD1

109. Lactate Transport
   (S)-Lactate [peroxisome] => (S)-Lactate [cytosol]
   Note: for regeneration of nad in peroxisomes, for providing nad to the beta oxidation

110. Transport Reaction for Malate
   (S)-Malate [peroxisome] <=> (S)-Malate [cytosol]
   Evidence: PMID 17173541
   Note: added during gap-filling, no evidence for such a reaction. only assumed.

111. Transport of NAD into Peroxisome
   NAD+ [cytosol] <=> NAD+ [peroxisome]

112. Transport of Lithocholate, Intracellular
   Lithocholate [peroxisome] <=> Lithocholate [cytosol]
   Note: no evidence for such reaction,diffusion is assumed.

113. Transport of Hexanoate, Peroxisome
   Hexanoyl Coenzyme A (N-C6:0Coenzyme A) [peroxisome] <=> Hexanoyl Coenzyme A (N-C6:0Coenzyme A) [cytosol]

114. Transport of L-Pipecolic Acid by Sodium Symport, Intracellular
   Sodium [cytosol] + L-Pipecolic Acid [cytosol] <=> L-Pipecolic Acid [peroxisome] + Sodium [peroxisome]
   Evidence: PMID 7464982

115. Intracellular Transport of Lysophosphatidic Acid
   Lysophosphatidic Acid [peroxisome] <=> Lysophosphatidic Acid [cytosol]
   Note: no evidence, added to avoid deadend. Lung reconstruction rxn.

116. Transport of Hexanoate (N-C6:0), Peroxisome
   Hexanoate (N-C6:0) [peroxisome] <=> Hexanoate (N-C6:0) [cytosol]
   Note: No evidence found for such reaction, added for resolving deadend

117. Transprot of Taurolithocholate, Peroxisomal
   Taurolithocholate [cytosol] <=> Taurolithocholate [peroxisome]

118. Transport of 3-Hydroxy-Adipate, Peroxisomal
   3-Hydroxy-Adipate [peroxisome] => 3-Hydroxy-Adipate [cytosol]
   Evidence: PMID 2739576
   Note: no evidence found for such reaction, but detected in blood and urine (HMDB00345)

119. Transportof 3-Hydroxy-Sebacic Acid, Peroxisomal
   3-Hydroxy-Sebacic Acid [peroxisome] => 3-Hydroxy-Sebacic Acid [cytosol]
   Evidence: PMID 8295400, 14708889, 1444166
   Note: no evidence found for such reaction, but detected in blood and urine (HMDB00350)

120. Transport of 3-Hydoxy-Suberic Acid, Peroxisomal
   3-Hydoxy-Suberic Acid [peroxisome] => 3-Hydoxy-Suberic Acid [cytosol]
   Evidence: PMID 2001377
   Note: no evidence found for such reaction, but detected in blood and urine (HMDB00325)

121. Transport of 5-Guanidino-2-Oxopentanoic Acid, Peroxisomal
   5-Guanidino-2-Oxopentanoic Acid [peroxisome] <=> 5-Guanidino-2-Oxopentanoic Acid [cytosol]
   Note: No evidence found for such reaction, so diffusion assumed.

122. Transport of 5-Amino-2-Oxopentanoic Acid, Peroxisome
   5-Amino-2-Oxopentanoic Acid [peroxisome] <=> 5-Amino-2-Oxopentanoic Acid [cytosol]
   Note: no evidence found for specific transporter

123. Transport of D-Arginine, Peroxisome
   D-Arginine [cytosol] <=> D-Arginine [peroxisome]
   Note: no evidence found for specific transporter

124. HMR_0028
   Activation-PPARA [cytosol] => Activation-PPARA [peroxisome]
   Genes: ACOX1 or PEX11A
   Evidence: PMID 12505311, 14999402, 19710929, 17604218, 16476485, 18288277, 16503871, 10529898, 11330046

125. HMR_0707
   1-(1Z-Hexadecenyl)-Glycero-3-Phosphate [peroxisome] => 1-(1Z-Hexadecenyl)-Glycero-3-Phosphate [cytosol]
   Evidence: PMID 11275267

126. HMR 1104
   Leukotriene B4 [cytosol] <=> Leukotriene B4 [peroxisome]

127. HMR 1135
   W-Carboxy Leukotriene B4 [cytosol] <=> W-Carboxy Leukotriene B4 [peroxisome]

128. HMR_1144
   5-Oxo-6-Trans-Leukotriene B4 [cytosol] <=> 5-Oxo-6-Trans-Leukotriene B4 [peroxisome]

129. HMR_1172
   3-Oxo-10(R)-Hydroxy-Octadeca-6E,8E,12Z-Trienoate [cytosol] <=> 3-Oxo-10(R)-Hydroxy-Octadeca-6E,8E,12Z-Trienoate [peroxisome]

130. HMR_1188
   5-Oxo-6E-12-Epi-Leukotriene B4 [cytosol] <=> 5-Oxo-6E-12-Epi-Leukotriene B4 [peroxisome]

131. HMR_1214
   3-Oxo-10(S)-Hydroxy-Octadeca-6E,8E,12Z-Trienoate [cytosol] <=> 3-Oxo-10(S)-Hydroxy-Octadeca-6E,8E,12Z-Trienoate [peroxisome]

132. HMR 1242
   20-COOH-10,11-Dihydro-Leukotriene B4 [cytosol] <=> 20-COOH-10,11-Dihydro-Leukotriene B4 [peroxisome]

133. HMR_1268
   10,11-Dihydro-Ltb4 Coenzyme A [cytosol] => 10,11-Dihydro-Ltb4 Coenzyme A [peroxisome]

134. HMR 1283
   10,11-Dihydro-12-Epi-Leukotriene B4 [cytosol] <=> 10,11-Dihydro-12-Epi-Leukotriene B4 [peroxisome]

135. HMR_1286
   Leukotriene E4 [cytosol] => Leukotriene E4 [peroxisome]

136. Cholate Coenzyme A Ligase
   Cholate [peroxisome] => Cholate [cytosol]
   Genes: SLC27A5 or SLC27A2
   Evidence: PMID 12543708

137. HMR 1758
   25(R)Tetrahca Coenzyme A [cytosol] => 25(R)Tetrahca Coenzyme A [peroxisome]
   Evidence: PMID 12543708

138. HMR 1759
   3,7,24Thca Coenzyme A [cytosol] => 3,7,24Thca Coenzyme A [peroxisome]
   Evidence: PMID 12543708

139. HMR_1836
   Deoxycholoyl Coenzyme A [cytosol] <=> Deoxycholoyl Coenzyme A [peroxisome]

140. HMR_2067
   Estrone-2,3-Quinone [cytosol] <=> Estrone-2,3-Quinone [peroxisome]

141. HMR_2082
   Estrone-3,4-Quinone [cytosol] <=> Estrone-3,4-Quinone [peroxisome]

142. HMR_2093
   17Beta-Estradiol-3,4-Quinone [cytosol] <=> 17Beta-Estradiol-3,4-Quinone [peroxisome]

143. HMR_2104
   17Beta-Estradiol-2,3-Quinone [cytosol] <=> 17Beta-Estradiol-2,3-Quinone [peroxisome]

144. HMR_2547
   5-Oxo-EPE [cytosol] <=> 5-Oxo-EPE [peroxisome]

145. HMR_2575
   Timnodonic Acid C20:5, N-3 [cytosol] <=> Timnodonic Acid C20:5, N-3 [peroxisome]

146. HMR_3017
   H2O [cytosol] + ATP [cytosol] + 13Z-Eicosenoyl Coenzyme A [cytosol] => H+ [cytosol] + ADP [cytosol] + Orthophosphate [cytosol] + 13Z-Eicosenoyl Coenzyme A [peroxisome]
   Genes: IDH3G or PDZD4 or ABCD1 or SLC6A8 or PNCK or DUSP9 or SSR4 or SRPK3 or BCAP31 or PLXNB3 or L1CAM
   Evidence: PMID 18619829

147. HMR 3018
   Tricosanoyl Coenzyme A [cytosol] <=> Tricosanoyl Coenzyme A [peroxisome]
   Genes: ABCD1

148. HMR 3021
   12Z,15Z,18Z,21Z-Tetracosatetraenoyl Coenzyme A [cytosol] <=> 12Z,15Z,18Z,21Z-Tetracosatetraenoyl Coenzyme A [peroxisome]
   Genes: ABCD1

149. HMR 3023
   17Z-Hexacosenoyl Coenzyme A [cytosol] => 17Z-Hexacosenoyl Coenzyme A [peroxisome]
   Genes: ABCD1

150. HMR 3106
   Acetyl Coenzyme A [cytosol] <=> Acetyl Coenzyme A [peroxisome]

151. HMR 3478
   Phytanate [cytosol] => Phytanate [peroxisome]

152. HMR 3867
   Formaldehyde [cytosol] <=> Formaldehyde [peroxisome]

153. HMR 4790
   L-Alanine [cytosol] <=> L-Alanine [peroxisome]
   Genes: 8041.1

154. HMR_5344
   H+ [cytosol] + Orthophosphate [cytosol] <=> H+ [peroxisome] + Orthophosphate [peroxisome]
   Evidence: PMID 8691743

155. HMR_6928
   Spermine [cytosol] <=> Spermine [peroxisome]

156. HMR_6937
   Spermidine [cytosol] <=> Spermidine [peroxisome]

157. HMR_9014
   Reduced Glutathione [cytosol] => Reduced Glutathione [peroxisome]

158. HMR_9679
   Acetate [peroxisome] <=> Acetate [cytosol]

159. Oxaloacetate transport, glycosomal
   Oxaloacetate [peroxisome] <=> Oxaloacetate [cytosol]

160. HMR_7596
   O-Alkylglycerone Phosphate [cytosol] <=> O-Alkylglycerone Phosphate [peroxisome]

161. Carnitine-Propcarnitine Carrier, Peroxisomal
   L-Carnitine [cytosol] + O-Propanoylcarnitine [peroxisome] => L-Carnitine [peroxisome] + O-Propanoylcarnitine [cytosol]
   Note: copied from NCD's CRNCARtp NJ

162. Facilitated Diffusion
   L-Carnitine [cytosol] + L-Palmitoylcarnitine [peroxisome] <=> L-Palmitoylcarnitine [cytosol] + L-Carnitine [peroxisome]
   Evidence: PMID 14598172, 1735445, 18406340, 1988962, 2351134, 2355017, 6361812, 7892212, 8132483

163. Facilitated Diffusion
   L-Carnitine [peroxisome] + Malonyl-Carnitin [cytosol] => L-Carnitine [cytosol] + Malonyl-Carnitin [peroxisome]
   Evidence: PMID 14598172, 1735445, 18406340, 1988962, 2351134, 2355017, 6361812, 7892212, 8132483

164. Carnitine-Acetylcarnitine Carrier, Peroxisomal
   L-Carnitine [cytosol] + O-Acetylcarnitine [peroxisome] => O-Acetylcarnitine [cytosol] + L-Carnitine [peroxisome]
   Genes: CRAT

165. Esterification of Butyrylcoa to Butyrylcarnitine for Transport
   L-Carnitine + Butanoyl Coenzyme A <=> CoA + Butyryl Carnitine  (peroxisome)
   Genes: CROT
   Evidence: PMID 11356164
   Note: crot shows activity for C6 to C10 fatty acylcoa, however some amont of activity for short chain fattyacylcoa also. The exit from peroxisomes can also be at the hexanoylcoa stage which is more frequently observed.however some levels of activity is also seen at the bytyrylcoa stage.

166. Transport of Bytyrylcarnitine from Peroxisomes
   Butyryl Carnitine [peroxisome] <=> Butyryl Carnitine [cytosol]
   Genes: SLC25A20
   Note: should be noted that shortchain acylcarnitines are freely permeable accross membrane

167. Esterification of Of Hexanoylcoa for Transport into Cytosol
   L-Carnitine + Hexanoyl Coenzyme A (N-C6:0Coenzyme A) <=> CoA + Hexanoyl Carnitine  (peroxisome)
   Genes: CROT

168. Transport of Hexanoylcarnitine into Cytosol
   Hexanoyl Carnitine [peroxisome] <=> Hexanoyl Carnitine [cytosol]
   Genes: SLC25A20
   Note: short and medium chain acylcarnitines are also freely permeable accros the membrane.

169. Reversible Transport of L-Carnitine in Peroxisome
   L-Carnitine [cytosol] <=> L-Carnitine [peroxisome]
   Note: added during gap filling.

170. Cot Facilitated Diffusion
   L-Carnitine [cytosol] + Octanoyl Carnitine [peroxisome] => L-Carnitine [peroxisome] + Octanoyl Carnitine [cytosol]
   Genes: CROT
   Evidence: PMID 14598172, 1735445, 18406340, 1988962, 2351134, 2355017, 6361812, 7892212, 8132483

171. Facilitated Diffusion
   L-Carnitine [cytosol] + Linoleyl Carnitine [peroxisome] => L-Carnitine [peroxisome] + Linoleyl Carnitine [cytosol]
   Evidence: PMID 14598172, 1735445, 18406340, 1988962, 2351134, 2355017, 6361812, 7892212, 8132483

172. Facilitated Diffusion
   L-Carnitine [cytosol] + C20:4 Carnitine [endoplasmic reticulum] <=> C20:4 Carnitine [cytosol] + L-Carnitine [endoplasmic reticulum]
   Evidence: PMID 14598172, 1735445, 18406340, 1988962, 2351134, 2355017, 6361812, 7892212, 8132483

173. Transport of Pristanoyl Coenzyme A, Peroxisomal
   Pristanoyl Coenzyme A [peroxisome] <=> Pristanoyl Coenzyme A [cytosol]
   Evidence: PMID 11591435
   Note: Mechanism not known, see PMID 11591435 for justification. NJ

174. Transport of Pristanoylcoa from Cytosol to Peroxisomes.
   H2O [cytosol] + ATP [cytosol] + Pristanoyl Coenzyme A [cytosol] => H+ [cytosol] + ADP [cytosol] + Orthophosphate [cytosol] + Pristanoyl Coenzyme A [peroxisome]
   Genes: ABCD3
   Evidence: PMID 11356164

175. Postulated Transport Reaction
   Choloyl Coenzyme A [peroxisome] <=> Choloyl Coenzyme A [cytosol]
   Evidence: PMID 10884298, 6469982

176. ATP-Binding Cassette (ABC) Tcdb:3.A.1.203.3
   H2O [cytosol] + ATP [cytosol] + Choloyl Coenzyme A [cytosol] => H+ [cytosol] + ADP [cytosol] + Orthophosphate [cytosol] + Choloyl Coenzyme A [peroxisome]
   Genes: ABCD1
   Evidence: PMID 18619829

177. Free Diffusion
   Glycerol 3-Phosphate [cytosol] <=> Glycerol 3-Phosphate [peroxisome]
   Evidence: PMID 17045662

178. Glycerol Phopshate Exit into Cytosol
   Glycerol 3-Phosphate [peroxisome] => Glycerol 3-Phosphate [cytosol]
   Note: for regeneration of nad in peroxisomes, for providing nad to the beta oxidation

179. ATP-Binding Cassette (ABC) Tcdb:3.A.1.203.3
   H2O [cytosol] + ATP [cytosol] + Hexadecanoate (N-C16:0) [cytosol] => H+ [cytosol] + ADP [cytosol] + Orthophosphate [cytosol] + Hexadecanoate (N-C16:0) [peroxisome]
   Genes: ABCD1
   Evidence: PMID 18619829

180. HMR_9678
   Hexadecanoate (N-C16:0) [peroxisome] => Hexadecanoate (N-C16:0) [cytosol]

181. Transport of Ornithine, Peroxisomal
   H+ [cytosol] + D-Ornithine [peroxisome] <=> H+ [peroxisome] + D-Ornithine [cytosol]
   Evidence: PMID 12807890
   Note: Two isoforms of the human ornithine carrier, ORC1 and ORC2, have been identified by overexpression of the proteins in bacteria and by study of the transport properties of the purified proteins reconstituted into liposomes. Both transport L-isomers of ornithine, lysine, arginine, and citrulline by exchange and by unidirectional mechanisms, and they are inactivated by the same inhibitors. ORC2 has a broader specificity than ORC1, and L- and D-histidine, L-homoarginine, and D-isomers of ornithine, lysine, and ornithine are all substrates. Both proteins are expressed in a wide range of human tissu

182. HMR 9179
   D-Ornithine [cytosol] <=> D-Ornithine [peroxisome]

Genes: CRAT, SCP2, SLC6A6, SLC16A1, CROT, SLC25A1, ABCD1, ABCD3, SLC25A20, ABCD2, ACOX1, PEX11A, CYP8B1, SLC27A5, SLC27A2, IDH3G, PDZD4, SLC6A8, PNCK, DUSP9, SSR4, SRPK3, BCAP31, PLXNB3, L1CAM, 8041.1